EC 4.1.1.2: oxalate decarboxylase (BRENDA) (part 4 of 4)
Reaction: oxalate + H+ = formate + CO2

Cloning:
- expressed in Escherichia coli; Bacillus subtilis [Chang 2004, Tabares 2009]
- expressed in Escherichia coli BL21 (DE3) cells; Agrobacterium tumefaciens [Shen 2008]
- expressed in Escherichia coli BL21(DE3) cells; Bacillus subtilis [Moomaw 2009, Imaram 2011, Zhu 2018]
- expressed in Escherichia coli TOP 10 cells; Bacillus subtilis [Lee 2014]
- expressed in Glycine max and Lathyrus sativus; Flammulina velutipes [Kumar 2016]
- expressed in Lactobacillus plantarum strain NC8; Bacillus subtilis [Kolandaswamy 2009]
- expressed in Nicotiana tabacum; Trametes versicolor [Walz 2008]
- expression in Escherichia coli BL21(DE3); Bacillus subtilis [Just 2004]
- expression of functionally inactive OXDC in Escherichia coli, expression of active OXDC in Nicotiana tabaccum var. Petite Havanna and tomato plants var. Pusa Ruby in cytosol and vacuole; Flammulina velutipes [Kesarwani 2000]
- gene FvOXDC, recombinant expression in Solanum lycopersicum fruits under the control of a fruit-specific promoter E8.2 being active upon ethylene induction only in ripening fruits, via Agrobacterium tumefaciens-mediated transformation, OXDC is targeted to the cell vacuole in the transgenic fruits. The transgenic fruits show up to a 90% reduction in oxalate content, which correlates with concomitant increases in calcium, iron, and citrate, compared to wild-type fruits. Expression of OXDC affects neither CO2 assimilation rates nor results in any detectable morphological differences in the transgenic plants. OXDC-responsive proteins involved in metabolism and stress responses represent the most substantially up- and down-regulated categories, respectively, in the transgenic fruit, compared with those of wild-type plants, proteome analysis, overview; Flammulina velutipes [Chakraborty 2013]
- gene oxdC, cloning and expression in Escherichia coli strain DH5alpha and BL21(DE3), constitutive overexpression from plasmid pLB36, with promoter PldhL from Lactobacillus plantarum NCIMB8826, in Lactobacillus plantarum strain NC8. The recombinant Lactobacillus plantarum is able to degrade more than 90% of added oxalate, compared to 15% by the wild-type, and also shows higher tolerance to oxalate; Bacillus subtilis [Anbazhagan 2013]
- gene oxdC, cloning in Escherichia coli strain DH10B, functional overexpression of His-tagged enzyme in Lactobacillus plantarum strain WCFS1, isolated from human saliva, using homologous signal peptides Lp 0373 and Lp 3050, the recombinant strain secretes the recombinant protein. The recombinant Lactobacillus plantarum harboring pLp 0373sOxdC and pLp 3050sOxdC can express and secrete functional OxdC and degrade oxalate up to 50% and 30%, respectively; Bacillus subtilis [Sasikumar 2013]
- gene oxdC, DNA and amino acid sequence determination and analysis, expression of the enzyme in transgenic lettuce, Lactuca sativa cv. Veronica, plants using Agrobacterium tumefaciens strain EHA 105-mediated transformation; Flammulina sp. [Dias 2006]
- gene oxdC, expression of C-terminally His-tagged OxdC in Escherichia coli strain BL21(DE3); Bacillus subtilis [Muthusamy 2006]
- gene oxdC, expression of the C-terminally His-tagged wild-type and mutant enzymes in Escherichia coli strain BL21(DE3); Bacillus subtilis [Burrell 2007]
- gene oxdC, expression of the C-terminally His6-tagged protein in Escherichia coli strain BL21(DE3); Bacillus subtilis [Just 2007]
- gene oxdC, expression of wild-type and mutant enzymes in Escherichia coli strain BL21(DE3); Bacillus subtilis [Svedruzic 2007]
- oxdD gene, expression in Escherichia coli, genetic organization of the oxdD locus; Bacillus subtilis [Costa 2004]
- recombinant expression of C-terminally His6-tagged wild-type enzyme and mutants T165V and T165S, expression is induced in the presence of 5 mM MnCl2 after heat shocking the bacteria for 18 min at 42°C; Bacillus subtilis [Saylor 2012]
- recombinant expression of His6-tagged Mn(II)-substituted W132F enzyme mutant; Bacillus subtilis [Campomanes 2014]
- transgenic overexpressionin Nicotiana tabacum plants. The transgenic plants contain less oxalic acid and more formic acid compared with the control plants and show enhanced resistance to cell death induced by exogenous oxalate and MpNEP2, a Nep1-like protein of the hemibiotrophic fungus Moniliophthora perniciosa. inhibition of reactive oxygen species formation in the transgenic plants inoculated with oxalate, MpNEP2, or a combination of both programmed cell death elicitors; Flammulina velutipes [da Silva 2011]
- yoaN gene, overexpression in Escherichia coli BL21(DE3)pLysS; Bacillus subtilis [Tanner 2001]
- yvrK gene, expression in Escherichia coli B834 (DE3); Bacillus subtilis [Anand 2002]
- yvrk gene, expression in Escherichia coli BL21(DE3); Bacillus subtilis [Reinhardt 2003]
- yvrK gene, overexpression in Escherichia coli BL21(DE3)pLysS; Bacillus subtilis [Tanner 2001]

Purification:
- 1000fold; Bacillus subtilis [Tanner 2000]
- DEAE-Sepharose column chromatography and Phenyl-Sepharose column chromatography; Bacillus subtilis [Moomaw 2009]
- DEAE-Sepharose column chromatography and Sephadex G-100 gel filtration; Lactiplantibacillus plantarum [Kotb 2018]
- Ni-NTA column chromatography; Bacillus subtilis [Kolandaswamy 2009, Zhu 2018]
- Ni-NTA column chromatography, and Superdex 200 gel filtration; Bacillus subtilis [Lee 2014]
- Ni-NTA column chromatography, gel filtration; Bacillus subtilis [Imaram 2011]
- Ni-NTA resin chromatography; Agrobacterium tumefaciens [Shen 2008]
- nickel affinity column chromatography; Bacillus subtilis [Tabares 2009]
- partial; Agaricus bisporus [Kathiara 2000]
- recombinant C-terminally His-tagged OxdC from Escherichia coli strain BL21(DE3); Bacillus subtilis [Muthusamy 2006]
- recombinant C-terminally His-tagged wild-type and mutant enzymes from Escherichia coli strain BL21(DE3) by nickel affinity chromatography; Bacillus subtilis [Burrell 2007]
- recombinant C-terminally His6-tagged enzyme mutants T165V and T165S by nickel affinity chromatography; Bacillus subtilis [Saylor 2012]
- recombinant His-tagged enzyme from Escherichia coli strain BL21(DE3) by nickel affinity chromatography and gel filtration; Bacillus subtilis [Just 2007]
- recombinant His-tagged enzyme from Lactobacillus plantarum strain WCFS1 supernatant by ammonium sulfate fractionation, affinity chromatography, and dialysis; Bacillus subtilis [Sasikumar 2013]
- recombinant His6-tagged Mn(II)-substituted W132F enzyme mutant by nickel affinity chromatography, dialysis, and ultrafiltration; Bacillus subtilis [Campomanes 2014]
- recombinant OXDC; Bacillus subtilis [Anand 2002, Reinhardt 2003, Just 2004]
- recombinant wild-type and mutant enzymes from Escherichia coli strain BL21(DE3) by hydrophobic interaction and anion exchange chromatography; Bacillus subtilis [Svedruzic 2007]
- recombinant YvrK, 20.7fold; Bacillus subtilis [Tanner 2001]

Application:
- agriculture (control of fungal plant pathogen); Pandorea sp. [Maekelae 2010]
- agriculture (development of transgenic plants resistant to fungal infection, transgenic tobacco and tomato plants expressing oxalate decarboxylase show remarkable resistance to phytopathogenic fungus Sclerotinia sclerotiorum that utilizes oxalic acid during infestation); Flammulina velutipes [Kesarwani 2000]
- agriculture (the enzyme represents a potentially source of resistance against oxalate- and Nep1-like protein-producing pathogens such as Moniliophthora perniciosa, the causal agent of witches' broom disease of cacao, Theobroma cacao); Flammulina velutipes [da Silva 2011]
- biotechnology (determination of oxalic acid in food and biological samples like urine, plasma, serum, wort and beer); Flammulina velutipes, Flammulina sp. [Maekelae 2010]
- degradation (oxalic acid removal in industrial bleaching plant filtrates containing oxalic acid); Aspergillus niger [Cassland 2010]
- industry (prevention of scaling in pulp and paper industry, depletion of oxalate from beverage); Aspergillus niger, Aspergillus sp. [Maekelae 2010]
- medicine (OxDc-CLEC reduces hyperoxaluria and ameliorates nephrocalcinosis and urolithiasis); Mus musculus [Grujic 2009]
- medicine (treatment of hyperoxaluria, urolithiasis, nephrocalcinosis, and depletion of dietary oxalate with enzyme formulation); Bacillus subtilis [Maekelae 2010]
- medicine the transgenic Lactobacillus plantarum strain WCFS1 expressing the enzyme from Bacillus subtilis may provide possible therapeutic approach by degrading intestinal oxalate in the human host of Lactobacillus plantarum Bacillus subtilis; Bacillus subtilis [Sasikumar 2013]
- paper production (precipitation of sparsely soluble calcium oxalate causes scaling problems in the pulp and paper industry, evaluation of oxalate decarboxylases in degradation of oxalic acid, industrial bleaching filtrates and in pulp-mill experiments, overview); Aspergillus niger, uncultured fungus [Winestrand 2014]
- synthesis (biomimetic dyes may prove to be useful technological tools, suitable for the purification); Aspergillus phoenicis [Labrou 1995]

Names used:
- belongs to the cupin superfamily, bicupin; Bacillus subtilis [Anand 2002, Tanner 2000, Tanner 2001]
- enzyme belongs to the cupin superfamily, bicupin; Bacillus subtilis [Just 2004]
- member of the cupin superfamily; Bacillus subtilis [Reinhardt 2003]
- the enzyme is a member of the cupin superfamily of proteins; Bacillus subtilis [Burrell 2007]
- AnODC; Aspergillus niger [Winestrand 2014]
- AtuOXDC (putative recombinant enzyme, contains N- and C-cupin domains of OXDC); Agrobacterium tumefaciens [Shen 2008]
- FvOXDC; Flammulina velutipes [da Silva 2011, Chakraborty 2013]
- ODC; Trametes versicolor, Dichomitus squalens, Trametes ochracea, no activity in Phanerochaete chrysosporium, no activity in Phlebiopsis gigantea, no activity in Radulodon erikssonii, no activity in Trichaptum fusco-violaceum, Atheliachaete sanguinea, no activity in Ceriporiopsis subvermispora, no activity in Haploporus odorus strain T154, no activity in Nematoloma frowardii, Bacillus subtilis, Aspergillus niger, Agaricus bisporus, Flammulina velutipes, Aspergillus sp., Phanerodontia chrysosporium, Flammulina sp., Pandorea sp., uncultured fungus [Makela 2002, Maekelae 2010, Winestrand 2014, Koni 2017]
- ODC B; uncultured fungus [Winestrand 2014]
- ODC C; uncultured fungus [Winestrand 2014]
- ODC E; uncultured fungus [Winestrand 2014]
- ODC F; uncultured fungus [Winestrand 2014]
- odc2; Sclerotinia sclerotiorum [Liang 2015]
- oxalate carboxy-lyase; Bacillus subtilis, Aspergillus niger, Agaricus bisporus, Trametes versicolor, Flammulina velutipes, Aspergillus sp., Phanerodontia chrysosporium, Dichomitus squalens, Flammulina sp., Pandorea sp. [Maekelae 2010]
- oxalate-decarboxylase; Mus musculus [Grujic 2009]
- oxazyme (oxazyme (OC4) is an orally administered formulation that has as an active component a recombinant mutant form of Bacillus subtilis oxalate decarboxylase (OxDC) enzyme C383S); Bacillus subtilis [Cowley 2010]
- OXDC; Bacillus subtilis, Flammulina velutipes, Thermotoga maritima, Agrobacterium tumefaciens, Trametes versicolor, Lactiplantibacillus plantarum, Sclerotinia sclerotiorum [Anand 2002, Reinhardt 2003, Kesarwani 2000, Svedruzic 2007, Muthusamy 2006, Burrell 2007, Angerhofer 2007, Scarpellini 2008, Kolandaswamy 2009, MacLellan 2009, Shen 2008, MacLellan 2008, Zhu 2010, Moomaw 2009, Cowley 2010, Tabares 2009, Maekelae 2010, Moral 2011, Imaram 2011, Lin 2011, Saylor 2012, Sasikumar 2013, Campomanes 2014, Anbazhagan 2013, Karmakar 2013]
- OXDC; further papers [Chakraborty 2013, Zhu 2018, Lee 2014, Sasikumar 2014a, Twahir 2015, Sasikumar 2014b, Liang 2015, Kumar 2016]
- OXDC (formerly YvrK); Bacillus subtilis [Just 2004]
- OxDc-CLEC (commercial preparation); Mus musculus [Grujic 2009]
- OxDcase; Lactiplantibacillus plantarum [Kotb 2018]
- OxdD (formerly YoaN); Bacillus subtilis [Costa 2004]
- pBy (recombinant gene name); Bacillus subtilis [Lee 2014]
- TOXDC; Trametes versicolor [Walz 2008]
- YoaN; Bacillus subtilis [Tanner 2001]
- YvrK; Bacillus subtilis [Tanner 2000, Tanner 2001, Lee 2014]

Organism:
- gene oxdC; Bacillus subtilis [Sasikumar 2013]

Specific activity (µmol/min/mg):
- 17.5 18.3 purified secreted recombinant enzyme, pH 4.0, 25°C; Bacillus subtilis [Sasikumar 2013]

pH Optimum:
- 4 assay at; Bacillus subtilis [Sasikumar 2013]

References:
[Labrou 1995] Labrou, N.E.; Clonis, Y.D. Biomimetic dye-ligands for oxalate-recognizing enzymes. Studies with oxalate oxidase and oxalate decarboxylase (1995), J. Biotechnol., 40, 59-70.
[Anand 2002] Anand, R.; Dorrestein, P.C.; Kinsland, C.; Begley, T.P.; Ealick, S.E. Structure of oxalate decarboxylase from Bacillus subtilis at 1.75 A resolution (2002), Biochemistry, 41, 7659-7669.
[Makela 2002] Makela, M.; Galkin, S.; Hatakka, A.; Lundell, T. Production of organic acids and oxalate decarboxylase in lignin-degrading white rot fungi (2002), Enzyme Microb. Technol., 30, 542-549.
[Reinhardt 2003] Reinhardt, L.A.; Svedruzic, D.; Chang, C.H.; Cleland, W.W.; Richards, N.G.J. Heavy atom isotope effects on the reaction catalyzed by the oxalate decarboxylase from Bacillus subtilis (2003), J. Am. Chem. Soc., 125, 1244-1252.
[Tanner 2000] Tanner, A.; Bornemann, S. Bacillus subtilis YvrK is an acid-induced oxalate decarboxylase (2000), J. Bacteriol., 182, 5271-5273.
[Costa 2004] Costa, T.; Steil, L.; Martins, L.O.; Volker, U.; Henriques, A.O. Assembly of an oxalate decarboxylase produced under sigmaK control into the Bacillus subtilis spore coat (2004), J. Bacteriol., 186, 1462-1474.
[Kesarwani 2000] Kesarwani, M.; Azam, M.; Natarajan, K.; Mehta, A.; Datta, A. Oxalate decarboxylase from Collybia velutipes. Molecular cloning and its overexpression to confer resistance to fungal infection in transgenic tobacco and tomato (2000), J. Biol. Chem., 275, 7230-7238.
[Tanner 2001] Tanner, A.; Bowater, L.; Fairhurst, S.A.; Bornemann, S. Oxalate decarboxylase requires manganese and dioxygen for activity. Overexpression and characterization of Bacillus subtilis YvrK and YoaN (2001), J. Biol. Chem., 276, 43627-43634.
[Just 2004] Just, V.J.; Stevenson, C.E.M.; Bowater, L.; Tanner, A.; Lawson, D.M.; Bornemann, S. A closed conformation of Bacillus subtilis oxalate decarboxylase OxdC provides evidence for the true identity of the active site (2004), J. Biol. Chem., 279, 19867-19874.
[Kathiara 2000] Kathiara, M.; Wood, D.A.; Evans, C.S. Detection and partial characterization of oxalate decarboxylase from Agaricus bisporus (2000), Mycol. Res., 104, 345-350.
[Chang 2004] Chang, C.H.; Svedruzic, D.; Ozarowski, A.; Walker, L.; Yeagle, G.; Britt, R.D.; Angerhofer, A.; Richards, N.G. EPR spectroscopic characterization of the manganese center and a free radical in the oxalate decarboxylase reaction: identification of a tyrosyl radical during turnover (2004), J. Biol. Chem., 279, 52840-52849.
[Svedruzic 2007] Svedruzic, D.; Liu, Y.; Reinhardt, L.A.; Wroclawska, E.; Cleland, W.W.; Richards, N.G. Investigating the roles of putative active site residues in the oxalate decarboxylase from Bacillus subtilis (2007), Arch. Biochem. Biophys., 464, 36-47.
[Just 2007] Just, V.J.; Burrell, M.R.; Bowater, L.; McRobbie, I.; Stevenson, C.E.; Lawson, D.M.; Bornemann, S. The identity of the active site of oxalate decarboxylase and the importance of the stability of active-site lid conformations (2007), Biochem. J., 407, 397-406.
[Muthusamy 2006] Muthusamy, M.; Burrell, M.R.; Thorneley, R.N.; Bornemann, S. Real-time monitoring of the oxalate decarboxylase reaction and probing hydron exchange in the product, formate, using fourier transform infrared spectroscopy (2006), Biochemistry, 45, 10667-10673.
[Burrell 2007] Burrell, M.R.; Just, V.J.; Bowater, L.; Fairhurst, S.A.; Requena, L.; Lawson, D.M.; Bornemann, S. Oxalate decarboxylase and oxalate oxidase activities can be interchanged with a specificity switch of up to 282,000 by mutating an active site lid (2007), Biochemistry, 46, 12327-12336.
[Angerhofer 2007] Angerhofer, A.; Moomaw, E.W.; Garcia-Rubio, I.; Ozarowski, A.; Krzystek, J.; Weber, R.T.; Richards, N.G. Multifrequency EPR studies on the Mn(II) centers of oxalate decarboxylase (2007), J. Phys. Chem. B, 111, 5043-5046.
[Dias 2006] Dias, B.B.; Cunha, W.G.; Morais, L.S.; Vianna, G.R.; Rech, E.L.; de Capdeville, G.; Aragao, F.J. Expression of an oxalate decarboxylase gene from Flammulina sp. in transgenic lettuce (Lactuca sativa) plants and resistance to Sclerotinia sclerotiorum (2006), Plant Pathol., 55, 187-193.
[Scarpellini 2008] Scarpellini, M.; Gaetjens, J.; Martin, O.J.; Kampf, J.W.; Sherman, S.E.; Pecoraro, V.L. Modeling the resting state of oxalate oxidase and oxalate decarboxylase enzymes (2008), Inorg. Chem., 47, 3584-3593.
[Grujic 2009] Grujic, D.; Salido, E.C.; Shenoy, B.C.; Langman, C.B.; McGrath, M.E.; Patel, R.J.; Rashid, A.; Mandapati, S.; Jung, C.W.; Margolin, A.L. Hyperoxaluria is reduced and nephrocalcinosis prevented with an oxalate-degrading enzyme in mice with hyperoxaluria (2009), Am. J. Nephrol., 29, 86-93.
[Kolandaswamy 2009] Kolandaswamy, A.; George, L.; Sadasivam, S. Heterologous expression of oxalate decarboxylase in Lactobacillus plantarum NC8 (2009), Curr. Microbiol., 58, 117-121.
[Walz 2008] Walz, A.; Zingen-Sell, I.; Theisen, S.; Kortekamp, A. Reactive oxygen intermediates and oxalic acid in the pathogenesis of the necrotrophic fungus Sclerotinia sclerotiorum (2008), Eur. J. Plant Pathol., 120, 317-330.
[MacLellan 2009] MacLellan, S.R.; Helmann, J.D.; Antelmann, H. The YvrI alternative sigma factor is essential for acid stress induction of oxalate decarboxylase in Bacillus subtilis (2009), J. Bacteriol., 191, 931-939.
[Shen 2008] Shen, Y.H.; Liu, R.J.; Wang, H.Q. Oxalate decarboxylase from Agrobacterium tumefaciens C58 is translocated by a twin arginine translocation system (2008), J. Microbiol. Biotechnol., 18, 1245-1251.
[MacLellan 2008] MacLellan, S.R.; Wecke, T.; Helmann, J.D. A previously unidentified sigma factor and two accessory proteins regulate oxalate decarboxylase expression in Bacillus subtilis (2008), Mol. Microbiol., 69, 954-967.
[Cassland 2010] Cassland, P.; Sjoede, A.; Winestrand, S.; Joensson, L.J.; Nilvebrant, N.O. Evaluation of oxalate decarboxylase and oxalate oxidase for industrial applications (2010), Appl. Biochem. Biotechnol., 161, 255-263.
[Zhu 2010] Zhu, C.X.; Hong, F. Induction of an oxalate decarboxylase in the filamentous fungus Trametes versicolor by addition of inorganic acids (2010), Appl. Biochem. Biotechnol., 160, 655-664.
[Moomaw 2009] Moomaw, E.W.; Angerhofer, A.; Moussatche, P.; Ozarowski, A.; Garcia-Rubio, I.; Richards, N.G. Metal dependence of oxalate decarboxylase activity (2009), Biochemistry, 48, 6116-6125.
[Cowley 2010] Cowley, A.B.; Poage, D.W.; Dean, R.R.; Meschter, C.L.; Ghoddusi, M.; Li, Q.S.; Sidhu, H. 14-day repeat-dose oral toxicity evaluation of oxazyme in rats and dogs (2010), Int. J. Toxicol., 29, 20-31.
[Tabares 2009] Tabares, L.C.; Gaetjens, J.; Hureau, C.; Burrell, M.R.; Bowater, L.; Pecoraro, V.L.; Bornemann, S.; Un, S. pH-Dependent structures of the manganese binding sites in oxalate decarboxylase as revealed by high-field electron paramagnetic resonance (2009), J. Phys. Chem. B, 113, 9016-9025.
[Maekelae 2010] Maekelae, M.R.; Hilden, K.; Lundell, T.K. Oxalate decarboxylase: biotechnological update and prevalence of the enzyme in filamentous fungi (2010), Appl. Microbiol. Biotechnol., 87, 801-814.
[Moral 2011] Moral, M.E.; Tu, C.; Imaram, W.; Angerhofer, A.; Silverman, D.N.; Richards, N.G. Nitric oxide reversibly inhibits Bacillus subtilis oxalate decarboxylase (2011), Chem. Commun. (Camb. ), 47, 3111-3113.
[Imaram 2011] Imaram, W.; Saylor, B.T.; Centonze, C.P.; Richards, N.G.; Angerhofer, A. EPR spin trapping of an oxalate-derived free radical in the oxalate decarboxylase reaction (2011), Free Radic. Biol. Med., 50, 1009-1015.
[Lin 2011] Lin, R.; Wu, R.; Huang, X.; Xie, T. Immobilization of oxalate decarboxylase to Eupergit and properties of the immobilized enzyme (2011), Prep. Biochem. Biotechnol., 41, 154-165.
[Saylor 2012] Saylor, B.T.; Reinhardt, L.A.; Lu, Z.; Shukla, M.S.; Nguyen, L.; Cleland, W.W.; Angerhofer, A.; Allen, K.N.; Richards, N.G. A structural element that facilitates proton-coupled electron transfer in oxalate decarboxylase (2012), Biochemistry, 51, 2911-2920.
[Sasikumar 2013] Sasikumar, P.; Gomathi, S.; Anbazhagan, K.; Selvam, G.S. Secretion of biologically active heterologous oxalate decarboxylase (OxdC) in Lactobacillus plantarum WCFS1 using homologous signal peptides (2013), BioMed Res. Int., 2013, 280432.
[Winestrand 2014] Winestrand, S.; Sjoede, A.; Cassland, P.; Hilden, L.; Nilvebrant, N.; Joensson, L. Evaluation of oxalate decarboxylases in industrial bleaching filtrates and in pulp-mill experiments (2014), Ind. Biotechnol., 10, 126-129.
[Campomanes 2014] Campomanes, P.; Kellett, W.F.; Easthon, L.M.; Ozarowski, A.; Allen, K.N.; Angerhofer, A.; Rothlisberger, U.; Richards, N.G. Assigning the EPR fine structure parameters of the Mn(II) centers in Bacillus subtilis oxalate decarboxylase by site-directed mutagenesis and DFT/MM calculations (2014), J. Am. Chem. Soc., 136, 2313-2323.
[Anbazhagan 2013] Anbazhagan, K.; Sasikumar, P.; Gomathi, S.; Priya, H.P.; Selvam, G.S. In vitro degradation of oxalate by recombinant Lactobacillus plantarum expressing heterologous oxalate decarboxylase (2013), J. Appl. Microbiol., 115, 880-887.
[Karmakar 2013] Karmakar, T.; Periyasamy, G.; Balasubramanian, S. CO2 migration pathways in oxalate decarboxylase and clues about its active site (2013), J. Phys. Chem. B, 117, 12451-12460.
[da Silva 2011] da Silva, L.F.; Dias, C.V.; Cidade, L.C.; Mendes, J.S.; Pirovani, C.P.; Alvim, F.C.; Pereira, G.A.; Aragao, F.J.; Cascardo, J.C.; Costa, M.G. Expression of an oxalate decarboxylase impairs the necrotic effect induced by Nep1-like protein (NLP) of Moniliophthora perniciosa in transgenic tobacco (2011), Mol. Plant Microbe Interact., 24, 839-848.
[Chakraborty 2013] Chakraborty, N.; Ghosh, R.; Ghosh, S.; Narula, K.; Tayal, R.; Datta, A.; Chakraborty, S. Reduction of oxalate levels in tomato fruit and consequent metabolic remodeling following overexpression of a fungal oxalate decarboxylase (2013), Plant Physiol., 162, 364-378.
[Zhu 2018] Zhu, W.; Reinhardt, L.A.; Richards, N.G.J. Second-shell hydrogen bond impacts transition-state structure in Bacillus subtilis oxalate decarboxylase (2018), Biochemistry, 57, 3425-3432 .
[Lee 2014] Lee, E.; Jeong, B.C.; Park, Y.H.; Kim, H.H. Expression of the gene encoding oxalate decarboxylase from Bacillus subtilis and characterization of the recombinant enzyme (2014), BMC Res. Notes, 7, 598 .
[Sasikumar 2014a] Sasikumar, P.; Gomathi, S.; Anbazhagan, K.; Baby, A.E.; Sangeetha, J.; Selvam, G.S. Genetically engineered Lactobacillus plantarum WCFS1 constitutively secreting heterologous oxalate decarboxylase and degrading oxalate under in vitro (2014), Curr. Microbiol., 69, 708-715 .
[Kotb 2018] Kotb, E. Production, purification and partial characterization for an oxalate decarboxylase (OxDcase) from the probiote Lactobacillus plantarum KSK-II (2018), Curr. Sci., 114, 835-844 .
[Twahir 2015] Twahir, U.T.; Stedwell, C.N.; Lee, C.T.; Richards, N.G.; Polfer, N.C.; Angerhofer, A. Observation of superoxide production during catalysis of Bacillus subtilis oxalate decarboxylase at pH 4 (2015), Free Radic. Biol. Med., 80, 59-66 .
[Sasikumar 2014b] Sasikumar, P.; Gomathi, S.; Anbazhagan, K.; Abhishek, A.; Paul, E.; Vasudevan, V.; Sasikumar, S.; Selvam, G.S. Recombinant Lactobacillus plantarum expressing and secreting heterologous oxalate decarboxylase prevents renal calcium oxalate stone deposition in experimental rats (2014), J. Biomed. Sci., 21, 86 .
[Liang 2015] Liang, X.; Moomaw, E.W.; Rollins, J.A. Fungal oxalate decarboxylase activity contributes to Sclerotinia sclerotiorum early infection by affecting both compound appressoria development and function (2015), Mol. Plant Pathol., 16, 825-836 .
[Koni 2017] Koni, T.; Rusma, R.; Hanim, C.; Zupriza, Z. Effect of pH and temperature on Bacillus subtilis FNCC 0059 oxalate decarboxylase activity (2017), Pak. J. Biol. Sci., 20, 436-441 .
[Kumar 2016] Kumar, V.; Chattopadhyay, A.; Ghosh, S.; Irfan, M.; Chakraborty, N.; Chakraborty, S.; Datta, A. Improving nutritional quality and fungal tolerance in soya bean and grass pea by expressing an oxalate decarboxylase (2016), Plant Biotechnol. J., 14, 1394-1405 .